Target: ROM1
Organism: Homo sapiens
Identifier: Q03395
Protein name: Rod outer segment membrane protein 1

Regulation collected from pathway and interaction resources:
- FOXP3 (Forkhead box protein P3) regulates transcription of ROM1 [HTRIdb; PMID 20554955]
- Binding partners, no direction known: PRPH2 [HINT, HPRD; PMID 10681511, 11641407, 36351012]

Intercellular roles and location: cell surface, extracellular, intracellular, plasma membrane transmembrane, receptor, transmembrane